Chuk (MGI:MGI:99484)
GO-CAM causal activity model. Organism: Mus musculus.

Annotated activities:
- Chuk has IkappaB kinase activity; part of canonical NF-kappaB signal transduction (occurs in mammary gland) [PMID 11747812]
- Chuk acts causally upstream of or within morphogenesis of an epithelial sheet [PMID 14960276]
- Chuk acts causally upstream of or within lactation [PMID 11747812]
- Chuk acts causally upstream of or within mammary gland alveolus development (results in development of mammary gland alveolus) [PMID 11747812]
- Chuk acts causally upstream of or within I-kappaB phosphorylation [PMID 9597130]
- Chuk acts causally upstream of or within osteoclast differentiation (occurs in liver; results in acquisition of features of osteoclast) [PMID 15485831]
- Chuk acts causally upstream of or within odontogenesis of dentin-containing tooth [PMID 14960276]
- Chuk acts causally upstream of or within response to muscle stretch (occurs in diaphragm) [PMID 20442316]
- Chuk acts causally upstream of or within mammary gland epithelial cell proliferation (occurs in mammary gland alveolus; acts on population of epithelial cell) [PMID 11747812]
- Chuk acts causally upstream of or within osteoclast differentiation (occurs in mandible; results in acquisition of features of osteoclast) [PMID 15485831]
- Chuk has protein binding; input Rassf2 [PMID 22227519]
- Chuk has protein binding; input Ikbkb [PMID 17041603]
- Chuk has protein kinase activity [PMID 15684432]
- Chuk has scaffold protein binding [PMID 23776175]
Other statements:
- Chuk (located in cytoplasm) [PMID 9597130]